# E9QK82
Organism: Mus musculus

Receptors in cell-cell communication lists:
Mpzl1 (Myelin protein zero-like protein 1): listed by OmniPath ligrecextra